a hydroperoxy polyunsaturated fatty acid (cpd37478) in ModelSEED biochemistry

formula CH2O4R, charge 0; SMILES O=C(O)*OO

Synonyms: hydroperoxy polyunsaturated fatty acid anions; hydroperoxy-polyunsaturated fatty acid anion; hydroperoxy-polyunsaturated fatty acid anions

ChEBI 134019

Consumed in:
- 2 GSH + a hydroperoxy polyunsaturated fatty acid <=> H2O + Oxidized glutathione + a hydroxy polyunsaturated fatty acid (rxn49251)
- NADPH + H+ + a hydroperoxy polyunsaturated fatty acid <=> H2O + NADP + a hydroxy polyunsaturated fatty acid (rxn53033)